Data on one enzyme class from the literature (BRENDA)

Waldner-Sander, S.; Keller, B.; Keller, E.; Lingens, F. Zur Biosynthese von Phenylalanin und Tyrosin bei Flavobakterien (1983), Hoppe-Seyler's Z. Physiol. Chem., 364, 1467-1473.
Organisms: Flavobacterium sp.
Natural substrates and products: prephenate + NADP+ -> 4-hydroxyphenylpyruvate + CO2 + NADPH

Gamborg, O.L.; Keeley, F.W. Aromatic metabolism in plants I. A study of the prephenate dehydrogenase from bean plants (1966), Biochim. Biophys. Acta, 115, 65-72.
Organisms: Klebsiella aerogenes, no activity in Beta vulgaris subsp. vulgaris, no activity in Oryza sativa, no activity in Pisum sativum, no activity in Triticum aestivum, Phaseolus coccineus, Phaseolus vulgaris, Vicia faba, Vigna radiata
Natural substrates and products: prephenate + NADP+ -> 4-hydroxyphenylpyruvate + CO2 + NADPH [Phaseolus vulgaris, Vicia faba, Klebsiella aerogenes, Vigna radiata, Phaseolus coccineus]
Cofactors: NADP+ (NAD+ is ineffective in replacing NADP+) [Phaseolus vulgaris]
Inhibitors (-): 4-chloromercuriphenylsulfonic acid [Phaseolus vulgaris]; N-ethylmaleimide [Phaseolus vulgaris]
KM: 0.077 mM for NADP+ [Phaseolus vulgaris]; 0.079 mM for NADP+ [Phaseolus vulgaris]; 0.13 mM for prephenate [Phaseolus vulgaris]; 0.18 mM for prephenate [Phaseolus vulgaris]
Source tissue: cotyledon [Phaseolus vulgaris, Vicia faba, Vigna radiata, Phaseolus coccineus]; seedling [Vigna radiata]; shoot [Vigna radiata]
pH optimum: 7.5 [Phaseolus vulgaris, Vigna radiata]
pH range: 4-10.8 [Phaseolus vulgaris]
pH stability: 7-8 (maximum stability in this range at 22°C) [Phaseolus vulgaris]

Rubin, J.L.; Jensen, R.A. Enzymology of L-tyrosine biosynthesis in mung bean (Vigna radiata [L.] Wilczek) (1979), Plant Physiol., 64, 727-734.
Organisms: Burkholderia cepacia, Comamonas testosteroni, Pseudomonas alkanolytica, Vigna radiata
Natural substrates and products: prephenate + NADP+ -> 4-hydroxyphenylpyruvate + CO2 + NADPH [Vigna radiata, Burkholderia cepacia]
Cofactors: NADP+ [Burkholderia cepacia]; NADP+ (uses either cofactor, NADP+ and NAD+) [Comamonas testosteroni]; NADP+ (utilizes only NADP+) [Pseudomonas alkanolytica]
Inhibitors (-): L-tyrosine (competitive inhibition) [Vigna radiata]; p-hydroxymercurybenzoic acid [Vigna radiata]
KM: 0.012 mM for NADP+ (pretyrosine as substrate) [Vigna radiata]; 0.014 mM for NADP+ (prephenate as substrate) [Vigna radiata]; 0.077 mM for prephenate [Vigna radiata]
Specific activity: 321 µmol/min/mg [Vigna radiata]
Localisation: chloroplast [Vigna radiata]
Source tissue: seedling [Vigna radiata]
Molecular weight: 52000 Da (gel filtration) [Vigna radiata]
pH optimum: 7.5 [Vigna radiata]
Thermal stability: 55 °C (up to 10 min inactivates the enzyme) [Vigna radiata]
Purification: partially [Vigna radiata]

Hall, G.C.; Flick, M.B.; Gherna, R.L.; Jensen, R.A. Biochemical diversity for biosynthesis of aromatic amino acids among the cyanobacteria (1982), J. Bacteriol., 149, 65-78.
Organisms: Anabaena sp., Fischerella sp., Lyngbya sp., no activity in Anabaena sp., no activity in Calothrix sp., no activity in Nostoc sp., no activity in Scytonema sp., no activity in Scytonema sp. 29171, no activity in Synechocystis sp., Nostoc sp., Synechococcus sp., Synechocystis sp.
Natural substrates and products: prephenate + NADP+ -> 4-hydroxyphenylpyruvate + CO2 + NADPH [Synechococcus sp., Anabaena sp., Synechocystis sp., Nostoc sp., Fischerella sp., Lyngbya sp.]
Cofactors: NADP+ (absolute requirement for NADP+ as cofactor) [Synechococcus sp., Anabaena sp., Synechocystis sp., Nostoc sp., Lyngbya sp.]
Inhibitors (-): L-tyrosine [Nostoc sp.]

Byng, G.S.; Berry, A.; Jensen, R.A. Evolutionary implications of features of aromatic amino acid biosynthesis in the genus Acinetobacter (1985), Arch. Microbiol., 143, 122-129.
Organisms: Acinetobacter calcoaceticus, Acinetobacter lwoffii, Acinetobacter sp., Acinetobacter sp. C1W
Natural substrates and products: prephenate + NADP+ -> 4-hydroxyphenylpyruvate + CO2 + NADPH [Acinetobacter calcoaceticus, Acinetobacter sp., Acinetobacter lwoffii, Acinetobacter sp. C1W]
Cofactors: NADP+ [Acinetobacter calcoaceticus]
Inhibitors (-): L-tyrosine (competitive inhibition with respect to substrate and noncompetitively with respect to cofactor) [Acinetobacter calcoaceticus]; NADP+ [Acinetobacter calcoaceticus]
Ki: 0.009 mM for L-tyrosine (competitive inhibition with respect to substrate and noncompetitively with respect to cofactor) [Acinetobacter calcoaceticus]; 0.038 mM for NADP+ [Acinetobacter calcoaceticus]
KM: 0.005 mM for NADP+ [Acinetobacter calcoaceticus]; 0.033 mM for prephenate [Acinetobacter calcoaceticus]
Molecular weight: 210000 Da (gel filtration) [Acinetobacter calcoaceticus]
Purification: strain 23055, partially [Acinetobacter calcoaceticus]

Shlaifer, I.; Quashie, P.K.; Kim, H.Y.; Turnbull, J.L. Biochemical characterization of TyrA enzymes from Ignicoccus hospitalis and Haemophilus influenzae: A comparative study of the bifunctional and monofunctional dehydrogenase forms (2017), Biochim. Biophys. Acta, 1865, 312-320.
Organisms: Ignicoccus hospitalis
Natural substrates and products: prephenate + NAD+ -> 4-hydroxyphenylpyruvate + CO2 + NADH; prephenate + NADP+ -> 4-hydroxyphenylpyruvate + CO2 + NADPH (dual cofactor specificity with a preference for NADP+)
Cofactors: NAD+; NADP+ (dual cofactor specificity with a preference for NADP+)
Inhibitors (-): not inhibited by L-Tyr
KM: 0.319 mM for prephenate (at pH 8.0 and 80°C)
kcat: 15 s-1 for prephenate (at pH 8.0 and 80°C)
kcat/KM: 47 mM-1 s-1 for prephenate (at pH 8.0 and 80°C)
Subunits: x * 40612, calculated from amino acid sequence
Molecular weight: 40200 Da
Thermal stability: 54 °C (melting temperature)
Cloning: expressed in Escherichia coli BL21(DE3) cells
Purification: Ni-NTA column chromatography

Shlaifer, I.; Turnbull, J.L. Characterization of two key enzymes for aromatic amino acid biosynthesis in symbiotic archaea (2016), Extremophiles, 20, 503-514.
Organisms: Ignicoccus hospitalis, Nanoarchaeum equitans
Natural substrates and products: prephenate + NAD+ -> 4-hydroxyphenylpyruvate + CO2 + NADH [Nanoarchaeum equitans, Ignicoccus hospitalis]; prephenate + NADP+ -> 4-hydroxyphenylpyruvate + CO2 + NADPH (the enzyme prefers NADP+ over NAD+) [Nanoarchaeum equitans, Ignicoccus hospitalis]
Cofactors: NAD+ [Nanoarchaeum equitans, Ignicoccus hospitalis]; NADP+ (the enzyme prefers NADP+ over NAD+) [Nanoarchaeum equitans, Ignicoccus hospitalis]
Inhibitors (-): not inhibited by L-Tyr [Ignicoccus hospitalis, Nanoarchaeum equitans]
KM: 0.062 mM for NADP+ (at pH 8.0 and 80°C) [Ignicoccus hospitalis]; 0.319 mM for prephenate (with NAD+ as cosubstrate, at pH 8.0 and 80°C) [Ignicoccus hospitalis]; 0.36 mM for NADP+ (at pH 8.0 and 80°C) [Nanoarchaeum equitans]; 0.443 mM for prephenate (with NADP+ as cosubstrate, at pH 8.0 and 80°C) [Ignicoccus hospitalis]; 0.561 mM for NAD+ (at pH 8.0 and 80°C) [Ignicoccus hospitalis]; 0.69 mM for prephenate (with NAD+ as cosubstrate, at pH 8.0 and 80°C) [Nanoarchaeum equitans]; 0.73 mM for prephenate (with NADP+ as cosubstrate, at pH 8.0 and 80°C) [Nanoarchaeum equitans]; 3.3 mM for NAD+ (at pH 8.0 and 80°C) [Nanoarchaeum equitans]
Subunits: homodimer [Nanoarchaeum equitans, Ignicoccus hospitalis]
Molecular weight: 71000 Da (analytical ultracentrifugation) [Nanoarchaeum equitans]; 85000 Da (analytical ultracentrifugation) [Ignicoccus hospitalis]
Temperature optimum: 90 °C [Nanoarchaeum equitans, Ignicoccus hospitalis]
Thermal stability: 80-95 °C (the enzyme retains full dehydrogenase activity after 50 h incubation at 80°C and greater than 50% of specific activity after 50 h at 95°C) [Nanoarchaeum equitans, Ignicoccus hospitalis]
Cloning: expressed in Escherichia coli BL21(DE3) cells [Nanoarchaeum equitans, Ignicoccus hospitalis]
Purification: Ni-NTA column chromatography, and Superdex 200 gel filtration [Nanoarchaeum equitans, Ignicoccus hospitalis]

Schenck, C.A.; Chen, S.; Siehl, D.L.; Maeda, H.A. Non-plastidic, tyrosine-insensitive prephenate dehydrogenases from legumes (2015), Nat. Chem. Biol., 11, 52-57.
Organisms: Glycine max, Medicago truncatula, no activity in Arabidopsis thaliana
Natural substrates and products: prephenate + NADP+ -> 4-hydroxyphenylpyruvate + CO2 + NADPH [Glycine max, Medicago truncatula]
Cofactors: NADP+ [Glycine max, Medicago truncatula]
Inhibitors (-): not inhibited by L-Tyr [Glycine max, Medicago truncatula]
KM: 0.127 mM for prephenate (at 37°C, pH not specified in the publication) [Glycine max]; 0.223 mM for prephenate (at 37°C, pH not specified in the publication) [Medicago truncatula]
kcat: 21.8 s-1 for prephenate (at 37°C, pH not specified in the publication) [Medicago truncatula]; 26.3 s-1 for prephenate (at 37°C, pH not specified in the publication) [Glycine max]
kcat/KM: 100 mM-1 s-1 for prephenate (at 37°C, pH not specified in the publication) [Medicago truncatula]; 217 mM-1 s-1 for prephenate (at 37°C, pH not specified in the publication) [Glycine max]
Source tissue: leaf [Glycine max, Medicago truncatula]

Holland, C.; Jez, J. Reaction mechanism of prephenate dehydrogenase from the alternative tyrosine biosynthesis pathway in plants (2018), ChemBioChem, 19, 1132-1136 .
Organisms: Glycine max
Substrates and products: prephenate + NADP+ -> 4-hydroxyphenylpyruvate + CO2 + NADPH
KM: 0.14 mM for prephenate (mutant T206S, pH 7.5, 37°C); 0.17 mM for prephenate (mutant T131S, pH 7.5, 37°C); 0.21 mM for prephenate (mutant T131A, pH 7.5, 37°C); 0.22 mM for prephenate (mutant Q130A, pH 7.5, 37°C); 0.26 mM for prephenate (mutant Q130S, pH 7.5, 37°C); 0.27 mM for prephenate (wild-type, pH 7.5, 37°C); 0.29 mM for prephenate (mutant H124N, pH 7.5, 37°C); 0.37 mM for prephenate (mutant Q184A, pH 7.5, 37°C); 0.44 mM for prephenate (mutant Q130E, pH 7.5, 37°C); 0.48 mM for prephenate (mutant Q130D, pH 7.5, 37°C); 0.49 mM for prephenate (mutant N222Q, pH 7.5, 37°C); 5.2 mM for prephenate (mutant S101A, pH 7.5, 37°C)
kcat: 0.018 s-1 for prephenate (mutant T206S, pH 7.5, 37°C); 0.052 s-1 for prephenate (mutant Q184A, pH 7.5, 37°C); 0.055 s-1 for prephenate (mutant Q130A, pH 7.5, 37°C); 0.06 s-1 for prephenate (mutant T131S, pH 7.5, 37°C); 0.075 s-1 for prephenate (mutant H124N, pH 7.5, 37°C); 0.122 s-1 for prephenate (mutant T131A, pH 7.5, 37°C); 0.5 s-1 for prephenate (mutant N222Q, pH 7.5, 37°C); 0.583 s-1 for prephenate (mutant Q130S, pH 7.5, 37°C); 2.83 s-1 for prephenate (mutant Q130D, pH 7.5, 37°C); 3.83 s-1 for prephenate (mutant Q130E, pH 7.5, 37°C); 16.3 s-1 for prephenate (wild-type, pH 7.5, 37°C); 18.3 s-1 for prephenate (mutant S101A, pH 7.5, 37°C)
kcat/KM: 0.015 mM-1 s-1 for prephenate (mutant H124N, pH 7.5, 37°C); 0.13 mM-1 s-1 for prephenate (mutant T206S, pH 7.5, 37°C); 0.14 mM-1 s-1 for prephenate (mutant Q184A, pH 7.5, 37°C); 0.25 mM-1 s-1 for prephenate (mutant Q130A, pH 7.5, 37°C); 0.36 mM-1 s-1 for prephenate (mutant T131S, pH 7.5, 37°C); 0.58 mM-1 s-1 for prephenate (mutant T131A, pH 7.5, 37°C); 1.02 mM-1 s-1 for prephenate (mutant N222Q, pH 7.5, 37°C); 2.22 mM-1 s-1 for prephenate (mutant Q130S, pH 7.5, 37°C); 3.53 mM-1 s-1 for prephenate (mutant S101A, pH 7.5, 37°C); 5.9 mM-1 s-1 for prephenate (mutant Q130D, pH 7.5, 37°C); 8.71 mM-1 s-1 for prephenate (mutant Q130E, pH 7.5, 37°C); 60.5 mM-1 s-1 for prephenate (wild-type, pH 7.5, 37°C)
Variants: H124A (inactive); H124N (substantial decrease in catalytic efficiency); H124Q (inactive); H188A (inactive); H188N (inactive); H188Q (inactive); N222A (complete loss of activity); N222Q (30fold decrease in kcat value and a modest change in Km value); Q130A (300fold lower turnover rate); Q130D (4fold reduction in kcat values and less than twofold increase in Km value); Q130E (4fold reduction in kcat values and less than twofold increase in Km value); Q130S (35fold lower turnover rate); Q184A (320fold lower kcat value, with a Km value comparable to that of the wild-type); Q184D (loss of detectable PDH activity); Q184E (loss of detectable PDH activity); S101A (mutantion primarily affectes the Km value for prephenate with a 20fold increase); T131A (134fold decrease in kcat value); T131S (272fold decrease in kcat value); T206A (loss of detectable activity); T206S (tremendous loss of activity)

Schenck, C.; Men, Y.; Maeda, H. Conserved molecular mechanism of TyrA dehydrogenase substrate specificity underlying alternative tyrosine biosynthetic pathways in plants and microbes (2017), Front. Mol. Biosci., 4, 73 .
Organisms: Methanothrix harundinacea
Substrates and products: L-arogenate + NADP+ -> L-tyrosine + NADPH + H+ + CO2 (no substrate of wild-type, reaction of EC 1.3.1.78); prephenate + NADP+ -> 4-hydroxyphenylpyruvate + NADPH + H+ + CO2
Cofactors: NAD+ (enzyme strongly prefers NADP+ over NAD+); NADP+ (enzyme strongly prefers NADP+ over NAD+)
KM: 0.38 mM for prephenate (wild-type, pH 7.6, temperature not specified in the publication); 2.67 mM for prephenate (mutant Q227E, pH 7.6, temperature not specified in the publication); 3.29 mM for L-arogenate (mutant Q227E, pH 7.6, temperature not specified in the publication)
kcat: 0.29 s-1 for prephenate (mutant Q227E, pH 7.6, temperature not specified in the publication); 0.7 s-1 for L-arogenate (mutant Q227E, pH 7.6, temperature not specified in the publication); 2.44 s-1 for prephenate (wild-type, pH 7.6, temperature not specified in the publication)
kcat/KM: 0.11 mM-1 s-1 for prephenate (mutant Q227E, pH 7.6, temperature not specified in the publication); 0.21 mM-1 s-1 for L-arogenate (mutant Q227E, pH 7.6, temperature not specified in the publication); 6.44 mM-1 s-1 for prephenate (wild-type, pH 7.6, temperature not specified in the publication)
Variants: Q227E (mutation introduces arogenate dehydrogenase activity)
Cloning: expression in Escherichia coli

Schenck, C.; Westphal, J.; Jayaraman, D.; Garcia, K.; Wen, J.; Mysore, K.; Ane, J.; Sumner, L.; Maeda, H. Role of cytosolic, tyrosine-insensitive prephenate dehydrogenase in Medicago truncatula (2020), Plant Direct, 4, e00218 .
Organisms: Medicago truncatula
Substrates and products: prephenate + NADP+ -> 4-hydroxyphenylpyruvate + CO2 + NADPH + H+
Function: malfunction pdh1 mutants lack PDH transcript and PDH activity, and display little aberrant morphological phenotypes under standard growth conditions; physiological function Pdh1 mutants that lacked PDH transcript and PDH activity display little aberrant morphological phenotypes under standard growth conditions. Nodule number and nitrogenase activity of Pdh1 mutants are not significantly reduced compared with wild-type during symbiosis with nitrogen-fixing bacteria. Tyr levels are not significantly different between wild-type and mutants under standard conditions. When carbon flux is increased by shikimate precursor feeding, mutants accumulate significantly less Tyr than wild-type; physiological function the enzyme (MtPDH1) is involved in Tyr biosynthesis when the shikimate pathway is stimulated and possibly linked to unidentified legume-specific specialized metabolism
Localisation: cytosol
Source tissue: leaf; root

Enzyme: EC 1.3.1.13: prephenate dehydrogenase (NADP+).
Synonyms: CM-PD, PD-CM-PDT, PDH1, PRDH, prephenate (nicotinamide adenine dinucleotide phosphate) dehydrogenase, prephenate dehydrogenase, prephenate-pretyrosine dehydrogenase, tyrA, TyrAp
BRENDA pathways: tyrosine metabolism
KEGG pathways: Biosynthesis of secondary metabolites; Novobiocin biosynthesis; Phenylalanine, tyrosine and tryptophan biosynthesis
MetaCyc pathways: 4-hydroxy-3-prenylbenzoate biosynthesis; L-tyrosine biosynthesis I; L-tyrosine biosynthesis II
Gamborg 1966, Protein: red beet, Beta vulgaris ssp. var. conditiva, Beta vulgaris ssp. vulgaris var. rubra [no activity in Beta vulgaris subsp. vulgaris]; rice [no activity in Oryza sativa]; pea [no activity in Pisum sativum]; wheat [no activity in Triticum aestivum]; scarlet runner bean, L. [Phaseolus coccineus]; wax bean, L. var.Bountiful [Phaseolus vulgaris]; broad bean, L. var. Windsor [Vicia faba]; mung bean, [L.] Wilczek, originally classified as Phaseolus aureus [L.] Roxb. [Vigna radiata]
Rubin 1979, Protein: mung bean, [L.] Wilczek, originally classified as Phaseolus aureus [L.] Roxb. [Vigna radiata]
Rubin 1979, Names used: prephenate-pretyrosine dehydrogenase (single multifunctional protein catalyzes both dehydrogenase reactions) [Vigna radiata]
Hall 1982, Protein: strain ATCC 27893, 27898, 29151 and 29413 [Anabaena sp.]; strain ATCC 29538 [Fischerella sp.]; strain ATCC 29119, 29121 and 29126 [Lyngbya sp.]; strains ATCC 27892, 27899, 29211 and 29414 [no activity in Anabaena sp.]; strain ATCC 27901, 27905, 29112, 29156, 29158and 29171 [no activity in Calothrix sp.]; strain ATCC 29411 and 29132 [no activity in Nostoc sp.]; strain ATCC 29108 [no activity in Synechocystis sp.]; strain ATCC 29105 and 29133 [Nostoc sp.]; strain ATCC 29404, Agmenellum quadruplicatum BG1, strain 27144, 27146 and 27192 [Synechococcus sp.]; strain ATCC 29109,27178 and 29235 [Synechocystis sp.]
Byng 1985, Protein: ATCC 14987; ATCC 23055 [Acinetobacter calcoaceticus]; ATCC 15309 [Acinetobacter lwoffii]
Shlaifer 2017, Protein: Igni_0892 (A8AAX2)
Shlaifer 2017, Names used: CM-PD (bifunctional enzyme with chorismate mutase and prephenate dehydrogenase activities); tyrA
Shlaifer 2016, Protein: Igni_0892 (A8AAX2) [Ignicoccus hospitalis]
Shlaifer 2016, Names used: CM-PD (bifunctional enzyme with chorismate mutase and prephenate dehydrogenase activities) [Ignicoccus hospitalis]; PD-CM-PDT (trifunctional enzyme with chorismate mutase, prephenate dehydrogenase and prephenate dehydratase activities) [Nanoarchaeum equitans]; tyrA [Nanoarchaeum equitans, Ignicoccus hospitalis]
Schenck 2015, Names used: PDH1 [Glycine max, Medicago truncatula]; TyrAp [Glycine max, Medicago truncatula]
Schenck 2017, Protein: A0A101IGG2
Schenck 2017, Names used: tyrA; XD72_2094
Schenck 2020, Protein: MTR_3g071980 (G7J2E9)
Schenck 2020, Names used: 11415867; MtPDH1; PDH1